ModelSEED biochemistry: compounds

diethyl thiosulfinate (cpd35048): formula C4H10OS2, charge 0, mass 138.242; SMILES CCSS(=O)CC; InChIKey FIWQKOIUXFENIV-UHFFFAOYSA-N; MetaCyc CPD-17446; reaction: 2 ethylsulfenate => H2O + diethyl thiosulfinate (rxn46282)
pravastatin acid (cpd35049): formula C23H35O7, charge -1, mass 423.525; SMILES CC[C@H](C)C(=O)O[C@H]1C[C@@H](O)C=C2C=C[C@H](C)[C@H](CC[C@@H](O)C[C@@H](O)CC(=O)[O-])[C@H]21; InChIKey TUZYXOIXSAXUGO-PZSHMICQSA-M; MetaCyc CPD-16945; reaction: H2O + pravastatin lactone => H+ + pravastatin acid (rxn47439)
(R)-2-phenyloxirane (cpd35051): formula C8H8O, charge 0, mass 120.151; SMILES c1ccc([C@@H]2CO2)cc1; InChIKey AWMVMTVKBNGEAK-QMMMGPOBSA-N; synonyms (R)-styrene oxide; MetaCyc CPD-19035; reaction: NADH + O2 + H+ + Styrene => H2O + NAD + (R)-2-phenyloxirane (rxn45017)
2-O-alpha-D-glucopyranosyl-D-galactopyranose (cpd35052): formula C12H22O11, charge 0; SMILES OC[C@H]1OC(O)[C@H](O[C@H]2O[C@H](CO)[C@@H](O)[C@H](O)[C@H]2O)[C@@H](O)[C@H]1O; InChIKey HIWPGCMGAMJNRG-XIEPDHIPSA-N; synonyms alpha-D-glucopyranosyl-(1->2)-D-galactopyranose; MetaCyc CPD0-2536
(6S)-5-formyl-tetrahydrofolate di-L-glutamate (cpd35053): formula C25H27N8O10, charge -3, mass 599.536; SMILES Nc1nc2c(c(=O)[nH]1)N(C=O)[C@@H](CNc1ccc(C(=O)N[C@@H](CCC(=O)N[C@@H](CCC(=O)[O-])C(=O)[O-])C(=O)[O-])cc1)CN2; InChIKey QZHOZGNCYBQAQZ-JYJNAYRXSA-K; synonyms 5-CHO-THF di-L-glutamate; 5-formyl-H4F di-L-glutamate; 5-formyl-THF di-L-glutamate; N5-formyl-H4PteGlu2; N5-formyl-H4F di-L-glutamate; N5-formyl-THF di-L-glutamate; n5-formyltetrahydrofolate di-L-glutamate; MetaCyc CPD-17113
(2S,3E)-2-amino-4-[(2R)-2-amino-3-hydroxypropoxy]but-3-enoate (cpd35054): formula C7H15N2O4, charge 1, mass 191.206; SMILES [NH3+][C@H](CO)CO/C=C/[C@H]([NH3+])C(=O)[O-]; InChIKey SLUXPOIDTZWGCG-GONBATFASA-O; synonyms rhizobitoxine; MetaCyc CPD-20103; reaction: O2 + 2 H+ + 2 Reduced-ferredoxins + (2S)-2-amino-4-[(2R)-2-amino-3-hydroxypropoxy]butanoate <=> 2 H2O + 2 Oxidized-ferredoxins + (2S,3E)-2-amino-4-[(2R)-2-amino-3-hydroxypropoxy]but-3-enoate (rxn42918)
3,4-DNT (cpd35057): formula C7H6N2O4, charge 0, mass 182.135; SMILES Cc1ccc([N+](=O)[O-])c([N+](=O)[O-])c1; InChIKey INYDMNPNDHRJQJ-UHFFFAOYSA-N; synonyms 1-methyl-3,4-dinitrobenzene; 3,4-dinitrotoluene; 4-methyl-1,2-dinitrobenzene; MetaCyc CPD-18110; ChEBI 142285; reaction: NADH + O2 + H+ + 3,4-DNT => NAD + Nitrite + 4-methyl-6-nitrocatechol (rxn41714)
8,12-bis(2-carboxyethyl)-19-formyl-3,7,13,18-tetramethyl-3,17-divinylbiladiene-ab-1,15(21H)-dione (cpd35059): formula C34H32N4O7, charge -2, mass 608.649; SMILES C=CC1=C(C)/C(=C\C2=N/C(=C/c3[nH]c(C(=O)c4[nH]c(C=O)c(C)c4C=C)c(C)c3CCC(=O)[O-])C(CCC(=O)[O-])=C2C)NC1=O; InChIKey FGIWERLBODFBEY-BKHCZYBLSA-L; synonyms mycobilin a; MetaCyc CPD-19716; reaction: 3 O2 + Heme + 2 H+ + 3 Donor-H2 <=> 3 H2O + Fe+2 + 3 Acceptor + 8,12-bis(2-carboxyethyl)-19-formyl-3,7,13,18-tetramethyl-3,17-divinylbiladiene-ab-1,15(21H)-dione (rxn44407)
1-chlorosulfonyl-5-dimethylaminonaphthalene (cpd35060): formula C12H12ClNO2S, charge 0, mass 269.745; SMILES CN(C)c1cccc2c(S(=O)(=O)Cl)cccc12; InChIKey XPDXVDYUQZHFPV-UHFFFAOYSA-N; synonyms 5-(dimethylamino)naphthalene-1-sulfonyl chloride; dansyl chloride; MetaCyc CPD-20469
(-)-amorpha-4,7(11)-diene (cpd35062): formula C15H24, charge 0, mass 204.355; SMILES CC1=C[C@@H]2C(=C(C)C)CC[C@H](C)[C@@H]2CC1; InChIKey YBEONGKDMARZSS-AEGPPILISA-N; MetaCyc CPD-18510
(11Z)-etherolenate (cpd35063): formula C18H27O3, charge -1, mass 291.409; SMILES CC/C=C\C=C\O/C=C\C=C/CCCCCCCC(=O)[O-]; InChIKey QWRJRLCIDLDGLM-WAICSEQPSA-M; synonyms (11Z)-etherolenic acid; (9Z,11Z,1'E,3'Z)-12-(1'E,3'Z-hexadienyloxy)-9,11-dodecadienoic acid; (9Z,11Z,1'E,3'Z)-12-(1'E,3'Z-hexadienyloxy)-9,11-dodecadienonate; MetaCyc CPD-21301; reaction: 13(S)-HPOT => H2O + (11Z)-etherolenate (rxn42851)
3-hexaprenyl-4-hydroxyphenol (cpd35064): formula C36H54O2, charge 0, mass 518.821; SMILES CC(C)=CCC/C(C)=C/CC/C(C)=C/CC/C(C)=C/CC/C(C)=C/CC/C(C)=C/Cc1cc(O)ccc1O; InChIKey GYXOFGKCNHUEPR-LAAQXVIISA-N; synonyms 4-HP; MetaCyc CPD-15203
beta-L-gulopyranose (cpd35065): formula C6H12O6, charge 0, mass 180.157; SMILES OC[C@@H]1O[C@H](O)[C@@H](O)[C@@H](O)[C@@H]1O; InChIKey WQZGKKKJIJFFOK-GNFDWLABSA-N; synonyms beta-L-gulose; MetaCyc CPD-15625
O-myristoyl-L-carnitine (cpd35067): formula C21H41NO4, charge 0, mass 371.559; SMILES CCCCCCCCCCCCCC(=O)O[C@H](CC(=O)[O-])C[N+](C)(C)C; InChIKey PSHXNVGSVNEJBD-LJQANCHMSA-N; synonyms (-)-Myristoylcarnitine; (-)-Tetradecanoylcarnitine; (3R)-3-(tetradecanoyloxy)-4-(trimethylazaniumyl)butanoate; (R)-Tetradecanoylcarnitine; (R)-myristoylcarnitine; O-tetradecanoyl-L-carnitine; L-Myristoylcarnitine; Myristoyl-L-(-)-carnitine; MetaCyc CPD-19740; ChEBI 84634; reaction: Carnitine + Myristoyl-CoA <=> CoA + O-myristoyl-L-carnitine (rxn43392)
(2S,3R)-2,3,4-trihydroxybutanoate (cpd35069): formula C4H7O5, charge -1, mass 135.096; SMILES O=C([O-])[C@@H](O)[C@H](O)CO; InChIKey JPIJQSOTBSSVTP-GBXIJSLDSA-M; synonyms D-threonate; D-threonic acid; THREONATE ION; MetaCyc CPD-19876; ChEBI 45912; reaction: ATP + (2S,3R)-2,3,4-trihydroxybutanoate <=> ADP + H+ + (2S,3R)-2,3-dihydroxy-4-(phosphonooxy)butanoate (rxn41776)
(3R)-3-hydroxytetradecanoyl-CoA (cpd35070): formula C35H58N7O18P3S, charge -4, mass 989.861; SMILES CCCCCCCCCCC[C@@H](O)CC(=O)SCCNC(=O)CCNC(=O)[C@H](O)C(C)(C)COP(=O)([O-])OP(=O)([O-])OC[C@H]1O[C@@H](n2cnc3c(N)ncnc32)[C@H](O)[C@@H]1OP(=O)([O-])[O-]; InChIKey OXBHKMHNDGRDCZ-FZFQHCCSSA-J; synonyms (R)-3-hydroxytetradecanoyl-CoA; MetaCyc CPD-14923
benzalkonium (cpd35073): formula C21H38N, charge 1, mass 304.538; SMILES CCCCCCCCCCCC[N+](C)(C)Cc1ccccc1; InChIKey CYDRXTMLKJDRQH-UHFFFAOYSA-N; MetaCyc CPD-20900
DNM (cpd35074): formula C16H14N2O3, charge 0, mass 282.298; SMILES Cc1cc(=O)n(C)c2c3c4c(cc12)c(C)cc(=O)n4CO3; InChIKey SBTFHJGTXHMDPR-UHFFFAOYSA-N; synonyms deoxynybomycin; MetaCyc CPD-20133
O-methyl-4-O-[2,3,4-tri-O-methyl-alpha-L-fucopyranosyl-(1->3)-alpha-L-rhamnopyranosyl-(1->3)-2-O-methyl-alpha-L-rhamnopyranosyl]-hydroxybenzoate (cpd35076): formula C30H46O15, charge 0, mass 646.684; SMILES COC(=O)c1ccc(O[C@@H]2O[C@@H](C)[C@H](O)[C@@H](O[C@@H]3O[C@@H](C)[C@H](O)[C@@H](O[C@@H]4O[C@@H](C)[C@@H](OC)[C@@H](OC)[C@@H]4OC)[C@H]3O)[C@H]2OC)cc1; InChIKey YMXBUWJSZJTWMA-XXBDVHNYSA-N; synonyms O-methyl-4-O-triglycosyl-hydroxybenzoate (ambiguous); p-HBAD-II; MetaCyc CPD-18619; reaction: S-Adenosyl-L-methionine + O-methyl-4-O-[2,4-di-O-methyl-alpha-L-fucopyranosyl-(1->3)-alpha-L-rhamnopyranosyl-(1->3)-2-O-methyl-alpha-L-rhamnopyranosyl]-hydroxybenzoate <=> S-Adenosyl-homocysteine + H+ + O-methyl-4-O-[2,3,4-tri-O-methyl-alpha-L-fucopyranosyl-(1->3)-alpha-L-rhamnopyranosyl-(1->3)-2-O-methyl-alpha-L-rhamnopyranosyl]-hydroxybenzoate (rxn47933)
a partially deacetylated poly-beta-1,6-N-acetyl-D-glucosamine I (cpd35077): formula C36H63N5O24R2, charge 2; SMILES *OC[C@H]1O[C@@H](OC[C@H]2O[C@@H](OC[C@H]3O[C@@H](OC[C@H]4O[C@@H](OC[C@H]5O[C@@H](O*)[C@H](NC(C)=O)[C@@H](O)[C@@H]5O)[C@H](NC(C)=O)[C@@H](O)[C@@H]4O)[C@H]([NH3+])[C@@H](O)[C@@H]3O)[C@H](NC(C)=O)[C@@H](O)[C@@H]2O)[C@H]([NH3+])[C@@H](O)[C@@H]1O; MetaCyc CPD-21409; reaction: H2O + a partially deacetylated poly-beta-1,6-N-acetyl-D-glucosamine I <=> a partially deacetylated poly-beta-1,6-N-acetyl-D-glucosamine (fragment 1) + a partially deacetylated poly-beta-1,6-N-acetyl-D-glucosamine (fragment 2) (rxn41050)
glucosyl-(heptosyl)3-glucosyluronate-Kdo2-lipid A-phosphate (cpd35078): formula C143H248N2O71P3, charge -9, mass 3224.424; SMILES CCCCCCCCCCCCCC(=O)O[C@H](CCCCCCCCCCC)CC(=O)O[C@@H]1[C@@H](NC(=O)C[C@@H](CCCCCCCCCCC)OC(=O)CCCCCCCCCCC)[C@H](OC[C@H]2O[C@H](OP(=O)([O-])[O-])[C@H](NC(=O)C[C@H](O)CCCCCCCCCCC)[C@@H](OC(=O)C[C@H](O)CCCCCCCCCCC)[C@@H]2O)O[C@H](CO[C@]2(C(=O)[O-])C[C@@H](O[C@]3(C(=O)[O-])C[C@@H](O)[C@@H](O)[C@@H]([C@H](O)CO)O3)[C@@H](O[C@H]3O[C@H]([C@@H](O)CO)[C@@H](OP(=O)([O-])[O-])[C@H](O[C@@H]4O[C@H]([C@H](O)CO[C@H]5O[C@H]([C@@H](O)CO[C@H]6O[C@H](C(=O)[O-])[C@@H](O)[C@H](O)[C@H]6O)[C@@H](O)[C@H](O)[C@@H]5O)[C@@H](O)[C@H](O[C@H]5O[C@H](CO)[C@@H](O)[C@H](O)[C@H]5O)[C@@H]4O)[C@@H]3O)[C@@H]([C@H](O)CO)O2)[C@H]1OP(=O)([O-])[O-]; InChIKey GUNRHXMLFRYHFF-CEUXQSLOSA-E; MetaCyc CPD-15237; reaction: UDPglucuronate + glucosyl-(heptosyl)3-Kdo2-lipid A-phosphate <=> UDP + H+ + glucosyl-(heptosyl)3-glucosyluronate-Kdo2-lipid A-phosphate (rxn42235)
3-methoxy-4-methyl-benzoate (cpd35079): formula C9H9O3, charge -1, mass 165.168; SMILES COc1cc(C(=O)[O-])ccc1C; InChIKey CEAVPXDEPGAVDA-UHFFFAOYSA-M; MetaCyc CPD-18451
N-(2-hydroxyhexacosanoyl)sphinganine (cpd35080): formula C42H85NO4, charge 0, mass 696.191; SMILES CCCCCCCCCCCCCCCCCCCCCC[C@H](O)C(=O)N[C@@H](CO)[C@H](O)CCCCCCCCCCCCCCC; InChIKey DGORBCXEWSENPF-HMVVSKLPSA-N; synonyms N-(2-hydroxytetracosanoyl)-sphinganine; cer2'_26; ceramide B' (C26); ceramide-2' (C26); ceramide-2' (sphinganine:N-C26:2OH); MetaCyc CPD-16356
L-tyrosyl-L-alanine (cpd35084): formula C12H16N2O4, charge 0, mass 252.269; SMILES C[C@H](NC(=O)[C@@H]([NH3+])Cc1ccc(O)cc1)C(=O)[O-]; InChIKey NLKUJNGEGZDXGO-XVKPBYJWSA-N; synonyms Tyr-Ala; MetaCyc CPD-20389
2-chloro-2'-deoxyadenosine (cpd35086): formula C10H12ClN5O3, charge 0, mass 285.689; SMILES Nc1nc(Cl)nc2c1ncn2[C@H]1C[C@H](O)[C@@H](CO)O1; InChIKey PTOAARAWEBMLNO-KVQBGUIXSA-N; synonyms cladaribine; cladribine; MetaCyc CPD-15141
(3-methylphenyl)acetonitrile (cpd35088): formula C9H9NO, charge 0, mass 147.176; SMILES Cc1cc(CC#N)ccc1O; InChIKey PKVGVGHNOSEAMZ-UHFFFAOYSA-N; MetaCyc CPD-20968
phosphatidylglycerol (ditetradecanoyl, n-C14:0) (cpd35089): formula C34H66O10P, charge -1, mass 665.863; SMILES CCCCCCCCCCCCCC(=O)OC[C@H](COP(=O)([O-])OC[C@@H](O)CO)OC(=O)CCCCCCCCCCCCC; InChIKey BPHQZTVXXXJVHI-AJQTZOPKSA-M; MetaCyc CPD-19677
2-hydroxy-3-methylacyl-CoA (cpd35091): formula C25H37N7O18P3RS, charge -4; SMILES *C(C)C(O)C(=O)SCCNC(=O)CCNC(=O)[C@H](O)C(C)(C)COP(=O)([O-])OP(=O)([O-])OC[C@H]1O[C@@H](n2cnc3c(N)ncnc32)[C@H](O)[C@@H]1OP(=O)([O-])[O-]; MetaCyc CPD-15100
21H-bilin (cpd35096): formula C19H15N4, charge 1, mass 298.346; SMILES C1=C/C(=C\C2=N/C(=C/C3=N/C(=C/c4ccc[nH]4)C=C3)C=C2)[NH+]=C1; InChIKey CMSRNSXLYBWBIT-LBNFUZKXSA-O; MetaCyc CPD-17228
aldehydo-L-iduronate (cpd35099): formula C6H9O7, charge -1, mass 193.133; SMILES O=C[C@H](O)[C@@H](O)[C@H](O)[C@@H](O)C(=O)[O-]; InChIKey IAJILQKETJEXLJ-SKNVOMKLSA-M; synonyms L-iduronate; iduronic acid; MetaCyc CPD-17704, Iduronate, L-Iduronate
aclacinomycin B (cpd35100): formula C42H52NO15, charge 1, mass 810.87; SMILES CC[C@@]1(O)C[C@H](O[C@H]2C[C@H]([NH+](C)C)[C@H](O[C@H]3C[C@@H]4O[C@H]5CC(=O)[C@H](C)O[C@H]5O[C@@H]4[C@H](C)O3)[C@H](C)O2)c2c(cc3c(c2O)C(=O)c2c(O)cccc2C3=O)[C@H]1C(=O)OC; InChIKey RQHZAASWYUEYCJ-NFJBMJLVSA-O; MetaCyc CPD-15809
4',4,6-tribromo-2,2-biphenol (cpd35101): formula C12H7Br3O2, charge 0, mass 422.898; SMILES Oc1ccc(Br)cc1-c1cc(Br)cc(Br)c1O; InChIKey KLKDPRUXCGOLFU-UHFFFAOYSA-N; MetaCyc CPD-20581; reaction: O2 + 3 H+ + 2 2,4-Dibromophenol + 4 Reduced-ferredoxins <=> 2 H2O + HBr + 4 Oxidized-ferredoxins + 4',4,6-tribromo-2,2-biphenol (rxn46709)
2,5-piperidinedione (cpd35102): formula C5H7NO2, charge 0, mass 113.116; SMILES O=C1CCC(=O)NC1; InChIKey ICZVBOAABXHPSZ-UHFFFAOYSA-N; synonyms piperidine-2,5-dione; MetaCyc CPD-16938; reaction: 5-aminolevulinyl-CoA => CoA + H+ + 2,5-piperidinedione (rxn44133)
anidulafungin (cpd35104): formula C58H73N7O17, charge 0, mass 1140.251; SMILES CCCCCOc1ccc(-c2ccc(-c3ccc(C(=O)N[C@H]4C[C@@H](O)[C@@H](O)NC(=O)[C@@H]5[C@@H](O)[C@@H](C)CN5C(=O)[C@H]([C@@H](C)O)NC(=O)[C@H]([C@H](O)[C@@H](O)c5ccc(O)cc5)NC(=O)[C@@H]5C[C@@H](O)CN5C(=O)[C@H]([C@@H](C)O)NC4=O)cc3)cc2)cc1; InChIKey JHVAMHSQVVQIOT-MFAJLEFUSA-N; MetaCyc CPD-17735; reaction: anidulafungin => echinocandin B nucleus (rxn44725)
2-methoxymandelate (cpd35105): formula C9H9O4, charge -1, mass 181.168; SMILES COc1ccccc1C(O)C(=O)[O-]; InChIKey HNYBRPOTLDAYRG-UHFFFAOYSA-M; MetaCyc CPD-17656